N-acetylneuraminate degradation in Bacillus cereus (strain B4264)

Class: Amino-sugar metabolism

Sub-pathway: D-fructose 6-phosphate from N-acetylneuraminate
Step 5 of 5: Glucosamine-6-phosphate deaminase, gene nagB (BCB4264_A4163), UniProt B7H945, EC 3.5.99.6
  alpha-D-glucosamine 6-phosphate + H2O = beta-D-fructose 6-phosphate + NH4(+) [RHEA:12172]
  Function: Catalyzes the reversible isomerization-deamination of glucosamine 6-phosphate (GlcN6P) to form fructose 6-phosphate (Fru6P) and ammonium ion.
  Evidence for the pathway: by sequence model
